Organisms with evidence: Glycyrrhiza uralensis
Source: PlantCyc 17.0

Steps:
1. (3S)-2,3-epoxy-2,3-dihydrosqualene => β-amyrin (EC 5.4.99.39)
   enzyme: beta-amyrin synthase [Arabidopsis thaliana], encoded by AT1G78950, AT1G78955
   enzyme: β-amyrin synthase [Kalanchoe daigremontiana], encoded by TAS; evidence: PMID 20610397. Note: TAS (taraxerol synthase) is a member of a multigene family of oxidosqualene cyclases in Kalanchoe daigremontiana. When expressed in yeast, its primary product is taraxerol (60%), but it also produces significant levels of β-amyrin (40%), and. This enzyme is likely to be active in producing the triterpenes found in the waxy cuticle of Kalanchoe daigremontiana leaves. Notably TAS transcripts are expressed at high levels in the abaxial and adaxial epidermal cells of the leaves, but are undetectable in the inner tissue of the leaves.
   enzyme: β-amyrin synthase [Gentiana straminea], encoded by AS1; evidence: PMID 19420748. Note: A full length β-amyrin synthase cDNA was isolated from Gentiana straminea, heterologously expressed in E. coli and yeast and shown to catalyze the cyclization of 2,3-oxidosqualene and forming β-amyrin. The expression pattern of β-amyrin synthase (GsAS1) was tissue-specific and showed a high expression in the leaves, exceeding the expression in roots about 4.5 and in the stem about 3 times. The close relationship of GsAS1 with the oleanolate (oleanolic acid) biosynthesis was demonstrated through direct correlation with the increased accumulation of oleanolate when GsAS1 was up-regulated after induction with methyljasmonate.
   enzyme: triterpene synthase [Kandelia candel], encoded by KcMS; evidence: PMID 17078982. Note: A cDNA clone was isolated from the roots of K. candel. The cDNA was expressed in a lanosterol synthase deficient yeast. The deduced amino acid sequence showed 79% homology to a lupeol synthase from Ricinus communis suggesting it to be a lupeol synthase of K. candel. GC-MS analysis showed that the transformant accumulated a mixture of lupeol, β-amyrin and α-amyrin in a 2:1:1 ratio, indicating that KcMS encodes a multifunctional tripterpene synthase
   enzyme: β-amyrin synthase [Kalanchoe daigremontiana], encoded by FRS; evidence: PMID 20610397. Note: FRS (friedelin synthase) is a member of a multigene family of oxidosqualene cyclases in Kalanchoe daigremontiana. When expressed in yeast, its primary product is friedelin (72%), but it also produces appreciable levels of β-amyrin (18%), and taraxerol (10%). The friedelin synthase activity of this enzyme is of interest in part because friedelin is the pentacyclic triterpenoid whose formation involves the maximum possible number of rearrangement steps (up to ten). This enzyme is likely to be active in producing the triterpenes found in the waxy cuticle of Kalanchoe daigremontiana leaves. Notably FRS transcripts are expressed at high levels in the abaxial and adaxial epidermal cells of the leaves, but are undetectable in the inner tissue of the leaves.
   enzyme: β-amyrin synthase [Kalanchoe daigremontiana], encoded by GLS; evidence: PMID 20610397. Note: GLS (glutinol synthase) is a member of a multigene family of oxidosqualene cyclases in Kalanchoe daigremontiana. When expressed in yeast, its primary product is glutinol (67%), but it also produces appreciable levels of friedelin (14%), β-amyrin (11%), and taraxerol (8 %). This enzyme is likely to be active in producing the triterpenes found in the waxy cuticle of Kalanchoe daigremontiana leaves. Notably GLS transcripts are expressed at high levels in the abaxial and adaxial epidermal cells of the leaves, but are undetectable in the inner tissue of the leaves.
   enzyme: lupeol synthase [Arabidopsis thaliana], encoded by AT1G78500; evidence: PMID 17263431, 11247608
   enzyme: triterpene synthase [Rhizophora stylosa], encoded by RsM1; evidence: PMID 17803686. Note: A cDNA clone was isolated from Rhizophora stylosa and the cDNA was a oxidosqualene synthase, named RsM1, the cDNA was expressed in yeast and shown to catalyze the formation of three products; germanicol, β-amyrin and lupeol in the ratio of 62:33:4, indicating that this enzyme is a multifunctional triperpene synthase. Phyllogenetic analysis reveal that BgAS and RsM1 have high himology of 78-93% with high similarities to β-amyrin synthases.
   enzyme: triterpene synthase [Rhizophora stylosa], encoded by RsM2; evidence: PMID 17803686. Note: A cDNA clone was isolated from Rhizophora stylosa and the cDNA was a oxidosqualene synthase, named RsM2, the cDNA was expressed in yeast and shown to catalyze the formation of three products; taraxerol, β-amyrin and lupeol in the ratio of 70:17:13, indicating that this enzyme is a multifunctional triperpene synthase. Phyllogenetic analysis reveal that RsM2 was shown to have evolved from lupeol syntahse to β-amyrin synthase.
   enzyme: β-amyrin synthase [Avena strigosa], encoded by AvbAS1; evidence: PMID 11606766. Note: A cDNA clone was isolated from 3 day old seedling roots of wild type diploid oat Avena strigosa accession S75. The cDNA was recombinantly expresed in yeast and shown to express an enzyme that catalyzed the formation of β-amyrin. The gene called AvbAS1 expressed in the roots tips of Avena
   enzyme: β-amyrin synthase [Glycyrrhiza glabra], encoded by bAS1
   enzyme: β-amyrin synthase [Panax ginseng], encoded by OSCPNY1; evidence: PMID 9746369. Note: A cDNA was isolated from Panax ginseng cultured cells. The cDNA was recombinantly expressed in yeast and the molecular weight was determined at 88. kDa. The protein was shown to catalyze the conversion of 2,3-epoxysqualene to β-amyrin
   enzyme: β-amyrin synthase [Arabidopsis thaliana], encoded by LUP1 (AT1G78970); evidence: PMID 10930257. Note: In Arabidopsis thaliana, the gene LUP1 was heterogously expressed in a Saccharomyces cerevisiae yeast mutant unable to cyclize oxidosqualene and therefore lacking background activity [PMID 9883589, 10930257]. This enzyme was shown to allow the formation of a variety of triterpene compounds including lupeol (39%), lupan-3β,20-diol (39%), β-amyrin (8%), germanicol (7%), taraxasterol (4%) and Ψ-taraxasterol (3%).
   enzyme: β-amyrin synthase [Catharanthus roseus], encoded by AS; evidence: PMID 22837051, 18326827, 22652241. Note: Using a EST library generated from a Catharanthus roseus leaf epidermome the cDNA encoding for a putative mixed α/β-amyrin synthase (AS) was identified, recombinant expressed in yeast and functionally characterized. It could be demonstrated in vitro and in vivo experiments where AS was co-expressed with the corresponding 28-monoxygenase in yeast that AS catalyzed the formation of both α-amyrin and β-amyrin from (3S)-2,3-epoxy-2,3-dihydrosqualene in a ratio of 2.5 : 1. This mixed AS allows to operate in two triterpenoid pathways, i.e. ursolate biosynthesis and oleanolate biosynthesis which final products (ursolate, oleanolate) have been shown to accumulate in the epidermis of leaves of Catharanthus. The expression of the AS was highest in leaves and lower in stem and flowers but was not expressed in roots [PMID 22837051, 22652241]. The AS was identified, expressed in yeast and functionally characterized by another group which corroborated the major findings above but designated AS as a more α-amyrin synthase because the ratio they found in their experiments between α-amyrin and β-amyrin was 5 : 1.
   enzyme: β-amyrin synthase [Arabidopsis thaliana], encoded by LUP2 (AT1G78960); evidence: PMID 11247608, 9883589. Note: The cDNA encoding the protein (AtLUP2) that catalyzes the formation of pentacyclic triterpenoids such as α- and β-amyrin and lupeol has been isolated from Arabidopsis thaliana. The protein was recombinant expressed in yeast and its molecular function classified as a β-amyrin synthase. The recombinant protein formed 85% α- and β-amyrin with β-amyrin being the predominant product and 15% lupeol. It has been concluded that AtLUP2 is more involved in the formation of β-amyrin than in other triterpenoids such as lupeol which biosynthesis (lupeol biosynthesis) is catalyzed by AtLUP1.
   enzyme: β-amyrin synthase [Medicago truncatula], encoded by bas1
   enzyme: β-amyrin synthase [Solanum lycopersicum], encoded by TTS2; evidence: PMID 21059824. Note: Tomatoes accumulate δ-amyrin in their fruit cuticular wax. TTS2 is a member of the oxidosqualene cyclase family of enzymes that produces this triterpene as well as several other triterpenes in smaller amounts. When expressed in yeast, it produces 48% δ-amyrin, 13% β-amyrin, 18% α-amyrin, and 3% to 7% each of multiflorenol, taraxasterol, and Ψ-taraxasterol, plus one unidentified triterpene alcohol isomer. Overexpression of TTS2 in tomato similarly supports its role in δ-, β-, and α-amyrin biosynthesis. TTS2 transcripts are expressed in the epidermis of the tomato fruit consistent with its proposed in vivo function.
   enzyme: β-amyrin synthase [Bruguiera gymnorhiza], encoded by BgbAS; evidence: PMID 17803686. Note: A cDNA clone was isolated from Bruguiera gymnorhiza and the cDNA was expressed in yeast. The cDNA encoded an enzyme that showed high homology to known triterpene synthase, the gene was named BgBAS hsowd 93% homology to β-AS of E.tirucalli. This enzyme catalyzed the formation of β-amyrin.
   enzyme: β-amyrin synthase [Solanum lycopersicum], encoded by TTS1; evidence: PMID 21059824. Note: Tomatoes accumulate several triterpenes in their fruit cuticular wax, including β-amyrin. This compound is the only product of oxidosqualene cyclization detetected when the monofunctional triterpene synthase TTS1 is expressed in yeast. Overexpression of this enzyme in tomato also leads to elevated levels of β-amyrin production. TTS1 transcripts are expressed in the epidermis of the tomato fruit consistent with its proposed in vivo function. Although TTS1 may play an important role in depositing β-amyrin into the cuticular wax of tomatoes, this compound can also be synthesized by TTS2 a multifunctional member of the oxidosqualene cyclase family that produces higher levels of δ-amyrin than β-amyrin when overexpressed in yeast and tomato.
2. β-amyrin + a reduced [NADPH-hemoprotein reductase] + dioxygen => 30-hydroxy-β-amyrin + an oxidized [NADPH-hemoprotein reductase] + H2O (EC 1.14.13)
   enzyme: enzyme [Solanum tuberosum], encoded by Soltu.DM.07G021190, Soltu.DM.10G006260, Soltu.DM.09G025380, Soltu.DM.07G021510, Soltu.DM.07G017520, Soltu.DM.07G017400, Soltu.DM.07G014190, Soltu.DM.05G001210, Soltu.DM.07G023640, Soltu.DM.07G023650, Soltu.DM.07G021500, Soltu.DM.07G023620, Soltu.DM.07G012440
   enzyme: β-amyrin 30-monooxygenase [Glycyrrhiza uralensis], encoded by CYP72A154; evidence: PMID 22128119, 18779566. Note: A cDNA clone obtained from a cDNA library from stolons of Glycyrrhiza uralensis was shown to encode a Cytochrome P450-dependent monooxygenase. The recombinant protein could carry out site specific oxidations on the triterpenoid skeleton contributing to the formation of glycyrrhetinate. When coexpressed in yeast together with β-amyrin synthase and CYP88D6 glycyrrhetinic acid was produced, demonstrating that the Cytochrome-P450 (CYP72A154) enzyme catalyzed 3 sequential hydroxylation/dehydrogenation steps including the C-30 ring position forming glycyrrhetinate from 11-oxo-β-amyrin. CYP72A154 also converted 11α,30-dihydroxy-β-amyrin into 30-hydroxy-11-oxo-β-amyrin with high efficiency continuing the pathway towards glycyrrhetinate, hence catalyzing a step in the pathway that the C-11 specific CYP88D6 was unable to carry out. Furthermore, the in vivo co-expression experiment in yeast also demonstrated the catalytic activity of CYP72A154 towards β-amyrin forming the C-30 oxidized 30-hydroxy-β-amyrin. CYP72A154 was highly expressed in root, stolons and stems which, except for the expression in stems, is in agreement with the accumulation sites (underground parts) of glycyrrhizin in Glycyrrhiza uralensis.
3. 30-hydroxy-β-amyrin + dioxygen + a reduced [NADPH-hemoprotein reductase] => 11α,30-dihydroxy-β-amyrin + H2O + an oxidized [NADPH-hemoprotein reductase] (EC 1.14.14)
   enzyme: 30-hydroxy-β-amyrin 11-hydroxylase [Glycyrrhiza uralensis], encoded by CYP88D6; evidence: PMID 18779566. Note: 11α-hydroxy-β-amyrin dehydrogenase [multifunctional] is a cytochrome P450 monooxygenase that catalyzes steps in the pathway leading to production of glycyrrhizin. The gene was identified by transcript profiling-based selection from a collection of licorice expressed sequence tags and characterized by in vitro enzymatic activity assays. The recombinant enzyme was shown to catalyze the sequential two-step oxidation of β-amyrin at C-11 to produce 11-oxo-β-amyrin, a possible biosynthetic intermediate between β-amyrin and glycyrrhizin. In addition, when the protein was coexpressed with β-amyrin synthase in yeast, it catalyzed the oxidation of β-amyrin to 11-oxo-β-amyrin in vivo. The enzyme can also accept 30-hydroxy-β-amyrin as substrate, but in this case appears to catalyze a single oxidation event, stopping at 11α,30-dihydroxy-β-amyrin. Expression of the gene was detected in the roots and stolons, but not in leaves or stems, consistent with the accumulation pattern of glycyrrhizin in planta.
4. 11α,30-dihydroxy-β-amyrin + a reduced [NADPH-hemoprotein reductase] + dioxygen => 30-hydroxy-11-oxo-β-amyrin + an oxidized [NADPH-hemoprotein reductase] + 2 H2O (EC 1.14.19)
   enzyme: enzyme [Solanum tuberosum], encoded by Soltu.DM.07G021190, Soltu.DM.10G006260, Soltu.DM.09G025380, Soltu.DM.07G021510, Soltu.DM.07G017520, Soltu.DM.07G017400, Soltu.DM.07G014190, Soltu.DM.05G001210, Soltu.DM.07G023640, Soltu.DM.07G023650, Soltu.DM.07G021500, Soltu.DM.07G023620, Soltu.DM.07G012440
   enzyme: 11α-30-dihydroxy β-amyrin dehydrogenase [Glycyrrhiza uralensis], encoded by CYP72A154; evidence: PMID 22128119, 18779566. Note: A cDNA clone obtained from a cDNA library from stolons of Glycyrrhiza uralensis was shown to encode a Cytochrome P450-dependent monooxygenase. The recombinant protein could carry out site specific oxidations on the triterpenoid skeleton contributing to the formation of glycyrrhetinate. When coexpressed in yeast together with β-amyrin synthase and CYP88D6 glycyrrhetinic acid was produced, demonstrating that the Cytochrome-P450 (CYP72A154) enzyme catalyzed 3 sequential hydroxylation/dehydrogenation steps including the C-30 ring position forming glycyrrhetinate from 11-oxo-β-amyrin. CYP72A154 also converted 11α,30-dihydroxy-β-amyrin into 30-hydroxy-11-oxo-β-amyrin with high efficiency continuing the pathway towards glycyrrhetinate, hence catalyzing a step in the pathway that the C-11 specific CYP88D6 was unable to carry out. Furthermore, the in vivo co-expression experiment in yeast also demonstrated the catalytic activity of CYP72A154 towards β-amyrin forming the C-30 oxidized 30-hydroxy-β-amyrin. CYP72A154 was highly expressed in root, stolons and stems which, except for the expression in stems, is in agreement with the accumulation sites (underground parts) of glycyrrhizin in Glycyrrhiza uralensis.
5. β-amyrin + dioxygen + a reduced [NADPH-hemoprotein reductase] => 11α-hydroxy-β-amyrin + H2O + an oxidized [NADPH-hemoprotein reductase] (EC 1.14.13.134)
   enzyme: β-amyrin monooxygenase [Glycyrrhiza uralensis], encoded by CYP88D6; evidence: PMID 18779566. Note: 11α-hydroxy-β-amyrin dehydrogenase [multifunctional] is a cytochrome P450 monooxygenase that catalyzes steps in the pathway leading to production of glycyrrhizin. The gene was identified by transcript profiling-based selection from a collection of licorice expressed sequence tags and characterized by in vitro enzymatic activity assays. The recombinant enzyme was shown to catalyze the sequential two-step oxidation of β-amyrin at C-11 to produce 11-oxo-β-amyrin, a possible biosynthetic intermediate between β-amyrin and glycyrrhizin. In addition, when the protein was coexpressed with β-amyrin synthase in yeast, it catalyzed the oxidation of β-amyrin to 11-oxo-β-amyrin in vivo. The enzyme can also accept 30-hydroxy-β-amyrin as substrate, but in this case appears to catalyze a single oxidation event, stopping at 11α,30-dihydroxy-β-amyrin. Expression of the gene was detected in the roots and stolons, but not in leaves or stems, consistent with the accumulation pattern of glycyrrhizin in planta.
   follows step 1
6. 11α-hydroxy-β-amyrin + dioxygen + a reduced [NADPH-hemoprotein reductase] => 11-oxo-β-amyrin + 2 H2O + an oxidized [NADPH-hemoprotein reductase] (EC 1.14.13.134)
   enzyme: 11α-hydroxy-β-amyrin dehydrogenase [Glycyrrhiza uralensis], encoded by CYP88D6; evidence: PMID 18779566. Note: 11α-hydroxy-β-amyrin dehydrogenase [multifunctional] is a cytochrome P450 monooxygenase that catalyzes steps in the pathway leading to production of glycyrrhizin. The gene was identified by transcript profiling-based selection from a collection of licorice expressed sequence tags and characterized by in vitro enzymatic activity assays. The recombinant enzyme was shown to catalyze the sequential two-step oxidation of β-amyrin at C-11 to produce 11-oxo-β-amyrin, a possible biosynthetic intermediate between β-amyrin and glycyrrhizin. In addition, when the protein was coexpressed with β-amyrin synthase in yeast, it catalyzed the oxidation of β-amyrin to 11-oxo-β-amyrin in vivo. The enzyme can also accept 30-hydroxy-β-amyrin as substrate, but in this case appears to catalyze a single oxidation event, stopping at 11α,30-dihydroxy-β-amyrin. Expression of the gene was detected in the roots and stolons, but not in leaves or stems, consistent with the accumulation pattern of glycyrrhizin in planta.
7. 11-oxo-β-amyrin + a reduced [NADPH-hemoprotein reductase] + dioxygen => 30-hydroxy-11-oxo-β-amyrin + an oxidized [NADPH-hemoprotein reductase] + H2O
   enzyme: 11-oxo-β-amyrin 30-monooxygenase [Glycyrrhiza uralensis], encoded by CYP72A154; evidence: PMID 22128119, 18779566. Note: A cDNA clone obtained from a cDNA library from stolons of Glycyrrhiza uralensis was shown to encode a Cytochrome P450-dependent monooxygenase. The recombinant protein could carry out site specific oxidations on the triterpenoid skeleton contributing to the formation of glycyrrhetinate. When coexpressed in yeast together with β-amyrin synthase and CYP88D6 glycyrrhetinic acid was produced, demonstrating that the Cytochrome-P450 (CYP72A154) enzyme catalyzed 3 sequential hydroxylation/dehydrogenation steps including the C-30 ring position forming glycyrrhetinate from 11-oxo-β-amyrin. CYP72A154 also converted 11α,30-dihydroxy-β-amyrin into 30-hydroxy-11-oxo-β-amyrin with high efficiency continuing the pathway towards glycyrrhetinate, hence catalyzing a step in the pathway that the C-11 specific CYP88D6 was unable to carry out. Furthermore, the in vivo co-expression experiment in yeast also demonstrated the catalytic activity of CYP72A154 towards β-amyrin forming the C-30 oxidized 30-hydroxy-β-amyrin. CYP72A154 was highly expressed in root, stolons and stems which, except for the expression in stems, is in agreement with the accumulation sites (underground parts) of glycyrrhizin in Glycyrrhiza uralensis.
8. 30-hydroxy-11-oxo-β-amyrin + a reduced [NADPH-hemoprotein reductase] + dioxygen => glycyrrhetaldehyde + an oxidized [NADPH-hemoprotein reductase] + 2 H2O
   enzyme: 30-hydroxy-11-oxo-β-amyrin dehydrogenase [Glycyrrhiza uralensis], encoded by CYP72A154; evidence: PMID 22128119, 18779566. Note: A cDNA clone obtained from a cDNA library from stolons of Glycyrrhiza uralensis was shown to encode a Cytochrome P450-dependent monooxygenase. The recombinant protein could carry out site specific oxidations on the triterpenoid skeleton contributing to the formation of glycyrrhetinate. When coexpressed in yeast together with β-amyrin synthase and CYP88D6 glycyrrhetinic acid was produced, demonstrating that the Cytochrome-P450 (CYP72A154) enzyme catalyzed 3 sequential hydroxylation/dehydrogenation steps including the C-30 ring position forming glycyrrhetinate from 11-oxo-β-amyrin. CYP72A154 also converted 11α,30-dihydroxy-β-amyrin into 30-hydroxy-11-oxo-β-amyrin with high efficiency continuing the pathway towards glycyrrhetinate, hence catalyzing a step in the pathway that the C-11 specific CYP88D6 was unable to carry out. Furthermore, the in vivo co-expression experiment in yeast also demonstrated the catalytic activity of CYP72A154 towards β-amyrin forming the C-30 oxidized 30-hydroxy-β-amyrin. CYP72A154 was highly expressed in root, stolons and stems which, except for the expression in stems, is in agreement with the accumulation sites (underground parts) of glycyrrhizin in Glycyrrhiza uralensis.
   follows step 4
9. glycyrrhetaldehyde + a reduced [NADPH-hemoprotein reductase] + dioxygen => glycyrrhetinate + an oxidized [NADPH-hemoprotein reductase] + H2O + H+
   enzyme: glycyrrhetaldehyde 30-monooxygenase [Glycyrrhiza uralensis], encoded by CYP72A154; evidence: PMID 22128119, 18779566. Note: A cDNA clone obtained from a cDNA library from stolons of Glycyrrhiza uralensis was shown to encode a Cytochrome P450-dependent monooxygenase. The recombinant protein could carry out site specific oxidations on the triterpenoid skeleton contributing to the formation of glycyrrhetinate. When coexpressed in yeast together with β-amyrin synthase and CYP88D6 glycyrrhetinic acid was produced, demonstrating that the Cytochrome-P450 (CYP72A154) enzyme catalyzed 3 sequential hydroxylation/dehydrogenation steps including the C-30 ring position forming glycyrrhetinate from 11-oxo-β-amyrin. CYP72A154 also converted 11α,30-dihydroxy-β-amyrin into 30-hydroxy-11-oxo-β-amyrin with high efficiency continuing the pathway towards glycyrrhetinate, hence catalyzing a step in the pathway that the C-11 specific CYP88D6 was unable to carry out. Furthermore, the in vivo co-expression experiment in yeast also demonstrated the catalytic activity of CYP72A154 towards β-amyrin forming the C-30 oxidized 30-hydroxy-β-amyrin. CYP72A154 was highly expressed in root, stolons and stems which, except for the expression in stems, is in agreement with the accumulation sites (underground parts) of glycyrrhizin in Glycyrrhiza uralensis.
10. 30-hydroxy-β-amyrin + dioxygen + a reduced [NADPH-hemoprotein reductase] => 30-oxo-β-amyrin + H2O + an oxidized [NADPH-hemoprotein reductase]
   no enzyme is linked to this step in the database
   follows step 2
11. 30-oxo-β-amyrin + dioxygen + a reduced [NADPH-hemoprotein reductase] => 11-deoxoglycyrrhetinate + H2O + an oxidized [NADPH-hemoprotein reductase]
   no enzyme is linked to this step in the database
12. 11-deoxoglycyrrhetinate => glycyrrhetinate
   no enzyme is linked to this step in the database

Genes (35): AT1G78950, TAS, AS1, KcMS, FRS, GLS, AT1G78955, AT1G78500, RsM1, RsM2, AvbAS1, bAS1, OSCPNY1, LUP1, AS, LUP2, bas1, TTS2, BgbAS, TTS1, Soltu.DM.07G021190, Soltu.DM.10G006260, Soltu.DM.09G025380, Soltu.DM.07G021510, Soltu.DM.07G017520, Soltu.DM.07G017400, Soltu.DM.07G014190, Soltu.DM.05G001210, Soltu.DM.07G023640, Soltu.DM.07G023650, Soltu.DM.07G021500, Soltu.DM.07G023620, CYP72A154, Soltu.DM.07G012440, CYP88D6

This is the pathway glycyrrhetinate biosynthesis

Identifier: PWY-7066
Pathway class: Triterpenoid Biosynthesis
Linked pathways: β-amyrin -> soybean saponin I biosynthesis
Expected taxonomic range: Fabales
References: PMID 21762538, 9196073, 17979145, 7814808, 11767109, 1496934, 7615067, 18779566, 22128119

Summary:
Glycyrrhetinate is the aglycone of glycyrrhizin, a triterpenoid saponin that belongs to a class of natural compounds which is known for its many potent and varying bioactivities. Glycyrrhizin is very sweet (150 times sweeter than sucrose ) and used worldwide as a flavoring and sweetening agent for candies and medical remedies. Besides that, a wide variety of pharmacological activities have been reported for glycyrrhizin including antiviral activities against Hepatitis C virus [PMID 21762538], anti-inflammatory activity through thrombin inhibition [PMID 9196073], detoxifying and protective (hepatoprotective) activities in the liver [PMID 17979145] as well as immunomodulary [PMID 7814808], antiulcer [PMID 11767109] and antiallergy activities [PMID 1496934]. In addition, glycyrrhetinate has been reported to inhibit linoleic acid desaturation in soybean chloroplasts indicating a possible involvement in the stress response of plants through plant chloroplast and plant desaturase regulation [PMID 7615067]. The biosynthesis of glycyrrhetinate comprises the initial cyclization of 2,3-oxidosqualene to form β-amyrin (see for example soybean saponin I biosynthesis) followed by a series of C-11 and C-30 site specific oxidative reactions which transform β-amyrin into glycyrrhetinate. Two Cytochrome P450-dependent monooxygenases have been cloned and characterized in Glycyrrhiza uralensis which can catalyze this multi-step biotransformation when coexpressed together with β-amyrin synthase in yeast. CYP88D6 was demonstrated in vivo and in vitro to carry out single oxidation reactions specifically at C-11 of the C-ring converting β-amyrin into 11-oxo-β-amyrin in two sequential reactions and also act on 30-hydroxy-β-amyrin forming 11α,30-dihydroxy-β-amyrin [PMID 18779566]. The other Cytochrome P450-dependent monooxygenase (CYP72A154) identified from a licorice cDNA library acting on the C-30 position of the E ring was also characterized as a multifunctional enzyme that catalyzed single oxidative reactions in the glycyrrhetinate biosynthesis namely the three sequential oxidation steps transforming 11-oxo-β-amyrin into glycyrrhetinate. In addition, the 30-C oxidation of β-amyrin to form 30-hydroxy-β-amyrin carried out by CYP72A154 is the committed step in a different route leading to 30-hydroxy-11-oxo-β-amyrin, representing the common node in the pathway towards glycyrrhetinate. Within this route CYP72A154 also catalyzes its last step, the biotransformation of 11α,30-dihydroxy-β-amyrin to 30-hydroxy-11-oxo-β-amyrin which CYP88D6 is unable to perform. While the site specific oxidative steps could be demonstrated and the final product of the pathway, i.e. glycyrrhetinate was obtained in in vivo coexpression in yeast, the precise sequence of the steps requires further research and a possible participation of other, as yet unknown Cytochrome P450's cannot be ruled out [PMID 22128119]. The third route to glycyrrhetinate comprising steps classified as hypothetical in the pathway may also exist as an Cytochrome P450-dependent monooxygenase (CYP72A63) cloned from Medicago truncatula was not only able to carry out the C-30 oxidation of β-amyrin but also produced 11-deoxoglycyrrhetinate, an possible intermediate on route towards glycyrrhetinate [PMID 22128119].
